Compound: Phenoxyacetate
KEGG compound C02181
Also called: Phenoxyacetic acid

Properties:
* Formula: C8H8O3
* Exact mass: 152.0473
* Mol weight: 152.15

Cross-references:
* CAS: 122-59-8
* PubChem: 5253
* ChEBI: 8075
* PDB-CCD: 06Y[PDBj]
* NIKKAJI: J5.358I
